MNXR202056: reaction in the MetaNetX namespace

Reaction: aspulvinone E (MNXM1369542) + O2 (MNXM735438) = (2Z)-2-[(3,4-dioxocyclohexa-1,5-dien-1-yl)methylidene]-4-(4-hydroxyphenyl)-5-oxo-2,5-dihydrofuran-3-olate (MNXM1378090) + H2O (WATER)
Mass and charge balanced.
Compounds:
- aspulvinone E (MNXM1369542; chebi:58240), C17H11O5, charge -1, SMILES O=C1O/C(=C\C2=CC=C(O)C=C2)C([O-])=C1C1=CC=C(O)C=C1
- O2 (MNXM735438; chebi:15379), O2, charge 0, SMILES O=O
- (2Z)-2-[(3,4-dioxocyclohexa-1,5-dien-1-yl)methylidene]-4-(4-hydroxyphenyl)-5-oxo-2,5-dihydrofuran-3-olate (MNXM1378090; chebi:193115), C17H9O6, charge -1, SMILES O=C1C=CC(/C=C2\OC(=O)C(C3=CC=C(O)C=C3)=C2[O-])=CC1=O
- H2O (WATER; mnx:WATER), H2O, charge 0, SMILES [H]O[H]

The same reaction in each source database:
- Rhea 74199: aspulvinone E + O2 = (2Z)-2-[(3,4-dioxocyclohexa-1,5-dien-1-yl)methylidene]-4-(4-hydroxyphenyl)-5-oxo-2,5-dihydrofuran-3-olate + H2O
